Causal activity model. Organism: Mus musculus.

1. activity of Bbs10 [mutant phenotype: PMID 36125046]
   is causally upstream of or within visual perception [mutant phenotype: PMID 36125046]
2. activity of Bbs10 [mutant phenotype: PMID 36125046]
   is causally upstream of or within retina development in camera-type eye [mutant phenotype: PMID 36125046]
3. activity of Bbs10 [mutant phenotype: PMID 36125046]
   is causally upstream of or within retinal rod cell differentiation [mutant phenotype: PMID 36125046]
4. activity of Bbs10 [mutant phenotype: PMID 36125046]
   is causally upstream of or within retinal cone cell differentiation [mutant phenotype: PMID 36125046]

Gene products: Bbs10

Model: Bbs10 mouse PMID:36125046